Category: Acquired Immunodeficiency Syndrome
Organism: Homo sapiens
Source: DisGeNet, disease

Members (3):
1. IFNA13, IFNG, IL2